# MAPK12 (mitogen-activated protein kinase 12)

Organism: Homo sapiens
Source: Phospho.ELM

Substrates and sites (2):
- MAPK12 (mitogen-activated protein kinase 12): S3 MSSPPPARSGFYR; PMID 10567720
- SNTA1 (syntrophin alpha 1): S193 TSVGWDSPPASPLQRQPSSPG; S201 PASPLQRQPSSPGPTPRNFSE; PMID 10212242
